EDEM3 (Homo sapiens): relations recorded in Comparative Toxicogenomics Database
Pathway Commons computed the links between genes from records about chemicals. Many just mean that two genes share a chemical or a treatment in the cited papers.

EDEM3 has its expression controlled by DDIT3 [PMID 38282657]; INS [PMID 28628672]; MEG8 [PMID 38282657]; TGFB1 [PMID 38282657].
EDEM3 is affected by (-)-epigallocatechin 3-gallate [PMID 22079256]; 17beta-estradiol [PMID 22574217, 32145629]; 17beta-hydroxy-5alpha-androstan-3-one [PMID 29581250]; 2,2',4,4'-Tetrabromodiphenyl ether [PMID 31675489]; 2,4,6-tribromophenol [PMID 31675489]; 2,4-dibromophenyl 2,4,6-tribromophenyl ether [PMID 31675489]; 2-methylcholine [PMID 21179406]; 3,3',5,5'-tetrabromobisphenol A [PMID 31675489]; 3-isobutyl-1-methyl-7H-xanthine [PMID 28628672]; CGP 52608 [PMID 28238834]; Gold [PMID 28433809, 36057382]; Lactic Acid [PMID 30851411]; N(alpha)-methyl-L-tryptophan [PMID 31054353]; Resveratrol [PMID 23557933]; Vitamin E [PMID 19244175]; aconitic acid [PMID 38282657]; bisphenol A [PMID 25047013, 28628672, 30248606, 31675489]; copper(II) sulfate [PMID 19549813]; coumestrol [PMID 19167446]; cyclosporin A [PMID 20106945, 21632981, 27989131]; decabromodiphenyl ether [PMID 31675489]; dexamethasone [PMID 28628672]; dioxygen [PMID 24236059]; endosulfan [PMID 28108160]; enzalutamide [PMID 29581250].
EDEM3 is affected by gold molecular entity [PMID 34973136]; hydrogen peroxide [PMID 21179406]; indometacin [PMID 28628672]; ivermectin [PMID 32959892]; nickel atom [PMID 23195993]; nickel dichloride [PMID 17312168]; nickel sulfate [PMID 22714537]; paracetamol [PMID 21420995]; perfluorooctane-1-sulfonic acid [PMID 27153767]; poly(ethylene imine) [PMID 28433809]; potassium chromate [PMID 22079256]; valproic acid [PMID 19136453, 23179753, 24935251, 29154799].
EDEM3 is in a complex with RORA.